Pathway figure: Overview of the targeted multifunctional nanoparticle (tMFNP) chitosan glycerophosphate (CGP)-hydrogel delivery platform
Paper: A novel nanoparticle delivery system for targeted therapy of noise-induced hearing loss. Mohammad N. Kayyali, et al. J Control Release. 2018 Jun 10;279:243-250. PMC6344933, F1
Possible Homo sapiens genes, matched automatically to the figure's text: MAPK10, MAPK8, MAPK9

Caption: Overview of the targeted multifunctional nanoparticle (tMFNP) chitosan glycerophosphate (CGP)-hydrogel delivery platform. The tMFNP comprises an outer phospholipid bilayer (containing a targeting ligand and a fluorescent dye for detection purposes), which encompasses encloses an aqueous core containing drugs and/or biomaterials. The liquid nanohydrogel containing tMFNP with a drug or biomaterial payload is applied into the round window niche of the inner ear. It transforms into a semi-solid gel attached to the round window membrane and releases the tMFNPs into the cochlea. The tMFNPs are then able to diffuse throughout the cochlea. As an example, we highlight the role of a MFNP possessing a targeting ligand which recognizes prestin, a transmembrane protein expressed exclusively in outer hair cells and carrying a payload of D JNKi 1, a JNK pathway inhibitor. While we use this combination in our experiments, any drug or biomaterial can delivered to any targeted cells using this nanohydrogel platform.
